Organism: Cupriavidus necator (Alcaligenes eutrophus) (Ralstonia eutropha)

Sub-pathway: L-leucine from 3-methyl-2-oxobutanoate
Step 2 of 4: 3-isopropylmalate dehydratase large subunit, gene leuC, UniProt Q44023, EC 4.2.1.33
  (2R,3S)-3-isopropylmalate = (2S)-2-isopropylmalate [RHEA:32287]
  Cofactors: [4Fe-4S] cluster
  Function: Catalyzes the isomerization between 2-isopropylmalate and 3-isopropylmalate, via the formation of 2-isopropylmaleate.
Step 2 of 4: 3-isopropylmalate dehydratase small subunit, gene leuD, UniProt Q44022, EC 4.2.1.33
  (2R,3S)-3-isopropylmalate = (2S)-2-isopropylmalate [RHEA:32287]

Pathway: L-leucine biosynthesis (amino-acid biosynthesis) in Cupriavidus necator (Alcaligenes eutrophus) (Ralstonia eutropha).
